One subsystem of Thomas2014 - The effect of aspirin resistance on platelet metabolism (constraint-based modelling) (BioModels MODEL1401290000), a genome-scale metabolic model of an unnamed organism: 5 reactions and 4 genes.

reaction | equation | compartment | EC | gene rule | PMID
galactokinase | D-Galactose cytosol + ATP cytosol => alpha-D-Galactose 1-phosphate cytosol + H+ cytosol + ADP cytosol | cytosol | - | 2584 | -
galactose-1-phosphate uridylyltransferase | alpha-D-Galactose 1-phosphate cytosol + H+ cytosol + UTP cytosol <=> UDPgalactose cytosol + Diphosphate cytosol | cytosol | 2.7.7.10, 2.7.7.64 | 2592 | -
UTP-glucose-1-phosphate uridylyltransferase | D-Glucose 1-phosphate cytosol + H+ cytosol + UTP cytosol <=> UDPglucose cytosol + Diphosphate cytosol | cytosol | - | 7360 | -
UDPglucose 4-epimerase | UDPglucose cytosol <=> UDPgalactose cytosol | cytosol | 5.1.3.2 | 2582 | -
UDPglucose--hexose-1-phosphate uridylyltransferase | alpha-D-Galactose 1-phosphate cytosol + UDPglucose cytosol <=> D-Glucose 1-phosphate cytosol + UDPgalactose cytosol | cytosol | 2.7.7.12 | 2592 | -

Subsystem: Galactose metabolism